Text mining of the figure suggests these Homo sapiens genes: CD2, ERF, CAT

Caption: Abiotic stresses signal integration and adaptive responses in plants. Plants perceive different stress signals through primary receptors, which may be embedded in their plasma membrane. Primary signals also arise from the cell wall (1). Activation of these sensors often culminates in a flux of ions across the membrane that normally culminates in an influx of Ca2+ into the cytosol. As a localized effect of abiotic stresses, the disturbance of the energy balance of photosystems in chloroplasts (2) and of the electron transport chain in mitochondria (3) culminate in the production of ROS, which is also a response shared by other compartments, such as saturation of protein folding pathway in the endoplasmic reticulum (4) and activation of peroxidases and oxidases in peroxisomes (5). The cytosolic content of Ca2+ is balanced after the influx triggered by the signaling of abiotic stresses, through vacuolar antiport transporters (6). Collectively, these signals are integrated and potentiated by other secondary messengers, such as cyclic AMP (adenosine monophosphate) produced by the activation of adenylate cyclase in response to ROS and Ca2+ and converge to the activation of protein kinases, including calcium-dependent protein kinases (CDPKs) and cascades of MAP-kinases, which will activate hormone biosynthesis pathways, such as abscisic acid (ABA). Finally, stress-responsive transcription factors, reinforced by hormonal signaling, are responsible for the transcriptional modulation of several genes in the nucleus (7), resulting in the remodeling of plant physiology and adaptive responses that lead to characteristic phenotypes of plants under stress.
Paper: Abiotic Stresses in Plants and Their Markers: A Practice View of Plant Stress Responses and Programmed Cell Death Mechanisms. Bruno Paes de Melo, et al. Plants (Basel). 2022 May;11(9):1100. PMC9103730, F1
Pathway figure: Abiotic Stresses in Plants and Their Markers: A Practice View of Plant Stress Responses and Programmed Cell Death Mechanisms
